3-dehydro-6alpha-hydroxy-28-norteasterone (cpd39720) in ModelSEED biochemistry

formula C27H46O4, charge 0; SMILES CC(C)C[C@@H](O)[C@H](O)[C@@H](C)[C@H]1CC[C@H]2[C@@H]3C[C@H](O)[C@H]4CC(=O)CC[C@]4(C)[C@H]3CC[C@]12C; InChIKey OJTWEEFPSNPVQC-GFEZGRAESA-N

ChEBI 188990

Formed in:
- O2 + 3-dehydro-6-deoxo-28-norteasterone + reduced [NADPH--hemoprotein reductase] <=> H2O + H+ + 3-dehydro-6alpha-hydroxy-28-norteasterone + oxidized [NADPH--hemoprotein reductase] (rxn56862)
Consumed in:
- O2 + 3-dehydro-6alpha-hydroxy-28-norteasterone + reduced [NADPH--hemoprotein reductase] <=> 2 H2O + H+ + 6-dehydro-28-norteasterone + oxidized [NADPH--hemoprotein reductase] (rxn56863)